chromosome partitioning related protein ParA
KEGG ortholog K12055
Symbol: parA
